MNXR137369: Transport of glucitol, extracellular

Reaction: PMF (MNXM01) [side 1] + L-glucitol (MNXM4638) [side 1] = PMF (MNXM01) [side 2] + L-glucitol (MNXM4638) [side 2]
Mass and charge balanced. Transport between compartments.
Compounds:
- PMF (MNXM01; mnx:PMF), H, charge 1, SMILES [H+]
- L-glucitol (MNXM4638; chebi:28789), C6H14O6, charge 0, SMILES OC[C@@H](O)[C@H](O)[C@@H](O)[C@@H](O)CO

The same reaction in each source database:
- ModelSEED rxn13127 (Transport of glucitol, extracellular; Transport of glucitol; U161): H+ [outside] + D-Gulitol [outside] = H+ [inside] + D-Gulitol [inside]
